Pathway figure: Metabolic pathway of homocysteine
Paper: Hyperhomocysteinemia exacerbates the development of intimal hyperplasia in Sprague-Dawley rats: Alleviation by rosiglitazone. SN Murthy, et al. Exp Clin Cardiol. 2005 Fall;10(3):154-159. PMC2716244, F1

Caption: Metabolic pathway of homocysteine. CbS Cystathionine beta-synthase; MTHFR 5,10-methylenetetrahydrofolate reductase; SAH S-adenosylhomocysteine; SAM S-adenosylmethionine
